Relations between molecules in a Homo sapiens pathway from PathBank.
Pathway Commons derived these pairs by rule from the database's reactions. Any PMIDs belong to those reactions, and may not test the pair.

ALOX15 catalyses a step that precedes the step catalysed by GPX1 [PMID 1662607, 2217179, 2318885, 2377602, 2501828, 6816802 and 6 more].
ALOX5 catalyses a step that precedes the step catalysed by GPX1 [PMID 3006030, 3118366, 3164719, 6816802, 8428933, 10549853 and 3 more]; LTA4H [PMID 1897988, 2995393, 3006030, 3118366, 3164719, 6322165 and 13 more].
PLA2G4B catalyses a step that precedes the step catalysed by ALOX12, ALOX15, ALOX15B, ALOX5.
PTGDS catalyses a step that precedes the step catalysed by AKR1C3 [PMID 8093029].
PTGS1 catalyses a step that precedes the step catalysed by PTGES [PMID 1907252, 10922363, 11847219, 14511332]; PTGIS [PMID 1380156, 1907252, 2120373, 2491846, 4514999, 7947975 and 4 more]; PTGS2 [PMID 1380156, 4514999, 4521806, 4776443, 7947975, 9139685 and 9 more]; TBXAS1 [PMID 945611, 1380156, 1907252, 4514999, 7925341, 7947975 and 4 more].
PTGS2 catalyses a step that precedes the step catalysed by PTGES [PMID 1907252, 10922363, 11847219, 14511332, 16373578]; PTGIS [PMID 1380156, 1907252, 2120373, 2491846, 4514999, 7947975 and 5 more]; PTGS1 [PMID 1380156, 4514999, 4521806, 4776443, 7947975, 9139685]; TBXAS1 [PMID 945611, 1380156, 4514999, 7925341, 7947975, 9139685 and 4 more].
5-HPETE is consumed under control of ALOX5, GPX1.
Each of Lecithin, PC(14:0/20:4(5Z,8Z,11Z,14Z)), 1-myristoyl-sn-glycero-3-phosphocholine is consumed under control of PLA2G4B.
11,12-EET is consumed under control of EPHX2.
dioxygen is consumed under control of CYP2U1, CYP4A11, CYP4F8.
prostaglandin E2 is consumed under control of CBR1 [PMID 7005231, 18493841].
prostaglandin H2 is consumed under control of PRXL2B [PMID 18006499, 20950588]; PTGDS [PMID 20667974]; PTGES [PMID 10922363, 12835322, 18682561]; PTGIS [PMID 15115769, 17641676]; TBXAS1 [PMID 7925341, 11297515, 11465543, 18264100].
prostaglandin D2 is consumed under control of AKR1C3 [PMID 3862115, 15047184, 19010312, 19997560, 20036328].
15(S)-HPETE is consumed under control of CYP2C8; GPX1 [PMID 2501828].
leukotriene B4 is consumed under control of CYP4F2 [PMID 9539102, 9799565].
leukotriene A4 is consumed under control of LTA4H [PMID 2995393, 6490615]; LTC4S [PMID 7937884, 8052639].
arachidonic acid is consumed under control of ALOX12B [PMID 30258081]; ALOX12 [PMID 17027136]; ALOX15B, CYP2E1, CYP2J2, CYP2U1, CYP4F8, PLA2G4B; ALOX15 [PMID 8305483, 23872364]; ALOX5 [PMID 18295198, 18951527, 30258081]; CYP2B6, CYP2C8 [PMID 12675279]; CYP4A11, CYP4F3 [PMID 30259074]; PTGS1 [PMID 9266823, 10718109, 12538810, 12545150, 16141368, 20933508]; PTGS2 [PMID 8621535, 9266823, 10718109, 12538810, 18297109, 21857970 and 1 more].
glutathione is consumed under control of GPX1 [PMID 10833429, 10919671, 12398934, 12829378, 23152058, 25047527]; LTC4S.
leukotriene C4 is consumed under control of GGT1 [PMID 6122208, 21447318].
prostaglandin G2 is consumed under control of PTGS1, PTGS2 [PMID 1380156, 4514999, 7947975, 9139685].
Each of 11H-14,15-EETA, 15H-11,12-EETA is consumed under control of CYP2C8.
Each of 14,15-EET, 5,6-EET, 8,9-EET is consumed under control of EPHX2 [PMID 12468260, 15096040].
5-HPETE is used to produce 5(S)-HETE, glutathione disulfide, leukotriene A4.
Each of Lecithin, PC(14:0/20:4(5Z,8Z,11Z,14Z)) is used to produce 1-myristoyl-sn-glycero-3-phosphocholine, arachidonic acid.
11,12-EET is used to produce (5Z,8Z,14Z)-11,12-dihydroxyicosatrienoic acid.
dioxygen is used to produce 20-HETE, water.
prostaglandin E2 is used to produce prostaglandin F2alpha [PMID 7005231, 18493841]; prostaglandin A2 [PMID 2717650, 5903721].
prostaglandin I2 is used to produce 6-oxoprostaglandin F1alpha [PMID 15115769].
prostaglandin H2 is used to produce prostaglandin E2 [PMID 10922363, 12835322, 18682561]; prostaglandin I2 [PMID 15115769, 17641676]; prostaglandin F2alpha [PMID 10622721, 14979715, 16475787, 18006499, 20950588]; prostaglandin D2 [PMID 11672424, 12627223, 20667974]; thromboxane A2 [PMID 7925341, 11465543].
prostaglandin D2 is used to produce prostaglandin J2 [PMID 11907120]; 11-epi-prostaglandin F2alpha [PMID 3862115, 15047184].
12(S)-HPETE is used to produce 12(S)-HETE [PMID 6816802, 8428933, 11115402]; 12-oxo-ETE.
thromboxane A2 is used to produce thromboxane B2 [PMID 1059088, 11297515].
15(S)-HPETE is used to produce 15(S)-HETE [PMID 2501828]; 11H-14,15-EETA, 15H-11,12-EETA, 5,6-Ep-15S-HETE, glutathione disulfide.
20-hydroxy-leukotriene B4 is used to produce 20-hydroxy-20-oxoleukotriene B4.
leukotriene B4 is used to produce 20-hydroxy-leukotriene B4 [PMID 9539102, 9799565]; 12-dehydro-leukotriene B4 [PMID 8394361, 8576264, 9461497].
leukotriene A4 is used to produce leukotriene B4 [PMID 2995393, 6490615]; leukotriene C4 [PMID 7937884, 8052639].
arachidonic acid is used to produce 11,12-EET, 12(R)-HPETE, 12(S)-HPETE, 14,15-EET, 15(S)-HPETE, 16(R)-HETE, 19(S)-HETE, 20-HETE, 5,6-EET, 5-HPETE, 8(S)-HPETE, 8,9-EET, 8beta-prostane, Lecithin, PC(14:0/20:4(5Z,8Z,11Z,14Z)), prostaglandin G2, water.
glutathione is used to produce 15(S)-HETE, 5(S)-HETE, glutathione disulfide, leukotriene C4.
leukotriene C4 is used to produce L-glutamic acid; leukotriene D4 [PMID 6122208, 21447318].
prostaglandin J2 is used to produce 13,14-dihydro-Delta(12)-prostaglandin J2 [PMID 11907120].
prostaglandin C2 is used to produce prostaglandin B2 [PMID 234423, 11301410].
prostaglandin G2 is used to produce prostaglandin H2 [PMID 1380156, 4514999, 7947975, 9139685].
prostaglandin A2 is used to produce prostaglandin C2 [PMID 234423, 11301410].
13,14-dihydro-Delta(12)-prostaglandin J2 is used to produce 15-deoxy-Delta(12,14)-prostaglandin J2 [PMID 11907120].
6-oxoprostaglandin F1alpha is used to produce 6-oxoprostaglandin E1.
5(S)-HETE is used to produce 5-oxo-ETE [PMID 1326548].
thromboxane B2 is used to produce 11-dehydro-thromboxane B2 [PMID 3461463, 3823488, 8200461].
8beta-prostane is used to produce 2,3-dinor-8-epi-prostaglandin F1alpha, 2,3-dinor-8-epi-prostaglandin F2alpha.
11H-14,15-EETA is used to produce 11,14,15-trihydroxy-(5Z,8Z,12E)-icosatrienoic acid.
12(R)-HPETE is used to produce 12(R)-HETE [PMID 6816802, 8428933, 11115402].
14,15-EET is used to produce (5Z,8Z,11Z)-14,15-dihydroxyicosatrienoic acid [PMID 12468260, 15096040].
15H-11,12-EETA is used to produce 11,12,15-THETA.
5,6-EET is used to produce 5,6-DHET [PMID 12468260, 15096040].
8(S)-HPETE is used to produce 8(S)-HETE.
8,9-EET is used to produce (5Z,11Z,14Z)-8,9-dihydroxyicosatrienoic acid [PMID 12468260, 15096040].
5,6-Ep-15S-HETE is used to produce leukotriene A4.
1-myristoyl-sn-glycero-3-phosphocholine is used to produce Lecithin, PC(14:0/20:4(5Z,8Z,11Z,14Z)).
AKR1C3 controls production of 11-epi-prostaglandin F2alpha [PMID 3862115, 15047184].
ALOX12 controls production of 12(S)-HPETE [PMID 2217179, 2318885, 2377602, 8334154].
ALOX12B controls production of 12(R)-HPETE [PMID 9618483].
ALOX15 controls production of 15(S)-HPETE [PMID 1662607, 8334154, 11839751, 17662651, 18570379].
ALOX15B controls production of 8(S)-HPETE.
ALOX5 controls production of 5-HPETE; leukotriene A4 [PMID 3006030, 3118366, 3164719].
CBR1 controls production of prostaglandin F2alpha [PMID 7005231, 18493841].
CYP2B6 controls production of 11,12-EET [PMID 8651708]; 14,15-EET, 5,6-EET, 8,9-EET [PMID 8631948, 8651708, 8913342, 11451964].
CYP2C8 controls production of 11,12,15-THETA, 11,14,15-trihydroxy-(5Z,8Z,12E)-icosatrienoic acid, 11H-14,15-EETA, 15H-11,12-EETA, 16(R)-HETE.
Each of CYP2E1, CYP2J2 controls production of 19(S)-HETE.
CYP2U1 controls production of 19(S)-HETE, water; 20-HETE [PMID 9618440, 12432928, 14660610, 15258110, 15611369].
CYP4A11 controls production of water; 20-HETE [PMID 9618440, 12432928, 14660610, 15258110, 15611369, 30259074].
CYP4F2 controls production of 20-hydroxy-leukotriene B4 [PMID 9539102, 9799565].
CYP4F3 controls production of 20-HETE [PMID 30259074].
CYP4F8 controls production of 20-HETE, water.
EPHX2 controls production of (5Z,11Z,14Z)-8,9-dihydroxyicosatrienoic acid, (5Z,8Z,11Z)-14,15-dihydroxyicosatrienoic acid, (5Z,8Z,14Z)-11,12-dihydroxyicosatrienoic acid, 5,6-DHET [PMID 12468260, 15096040].
GGT1 controls production of L-glutamic acid; leukotriene D4 [PMID 6122208, 21447318].
GPX1 controls production of 15(S)-HETE [PMID 2501828]; glutathione disulfide; 5(S)-HETE [PMID 6816802, 8428933, 10549853, 11115402].
LTA4H controls production of leukotriene B4 [PMID 2827578, 2995393, 6490615, 17371808, 20840853].
LTC4S controls production of leukotriene C4 [PMID 7937884, 8052639, 10666225].
PLA2G4B controls production of 1-myristoyl-sn-glycero-3-phosphocholine, Lecithin, PC(14:0/20:4(5Z,8Z,11Z,14Z)), arachidonic acid.
PRXL2B controls production of prostaglandin F2alpha [PMID 18006499, 20950588].
PTGDS controls production of prostaglandin D2 [PMID 20667974].
PTGES controls production of prostaglandin E2 [PMID 10922363, 12835322, 17369862, 18682561, 19428335, 20042640].
PTGIS controls production of prostaglandin I2 [PMID 15115769, 17641676].
Each of PTGS1, PTGS2 controls production of prostaglandin H2 [PMID 1380156, 4514999, 7947975, 9139685]; prostaglandin G2 [PMID 4521806, 4776443].
TBXAS1 controls production of thromboxane A2 [PMID 7925341, 11465543].
Each of 5-HPETE, 15(S)-HPETE, leukotriene A4 reacts with glutathione.
dioxygen reacts with arachidonic acid.
arachidonic acid reacts with 1-myristoyl-sn-glycero-3-phosphocholine.

Genes (29): AKR1C3, ALOX12, ALOX12B, ALOX15, ALOX15B, ALOX5, CBR1, CYP2B6, CYP2C8, CYP2E1, CYP2J2, CYP2U1, CYP4A11, CYP4F2, CYP4F3, CYP4F8, EPHX2, GGT1, GPX1, LTA4H, LTC4S, PLA2G4B, PRXL2B, PTGDS, PTGES, PTGIS, PTGS1, PTGS2, TBXAS1
Small molecules (65): (5Z,11Z,14Z)-8,9-dihydroxyicosatrienoic acid; (5Z,8Z,11Z)-14,15-dihydroxyicosatrienoic acid; (5Z,8Z,14Z)-11,12-dihydroxyicosatrienoic acid; 1-myristoyl-sn-glycero-3-phosphocholine; 11,12,15-THETA; 11,12-EET; 11,14,15-trihydroxy-(5Z,8Z,12E)-icosatrienoic acid; 11-dehydro-thromboxane B2; 11-epi-prostaglandin F2alpha; 11H-14,15-EETA; 12(R)-HETE; 12(R)-HPETE; 12(S)-HETE; 12(S)-HPETE; 12-dehydro-leukotriene B4; 12-oxo-ETE; 13,14-dihydro-Delta(12)-prostaglandin J2; 14,15-EET; 15(S)-HETE; 15(S)-HPETE; 15-deoxy-Delta(12,14)-prostaglandin J2; 15H-11,12-EETA; 16(R)-HETE; 19(S)-HETE; 2,3-dinor-8-epi-prostaglandin F1alpha; 2,3-dinor-8-epi-prostaglandin F2alpha; 20-HETE; 20-hydroxy-20-oxoleukotriene B4; 20-hydroxy-leukotriene B4; 5(S)-HETE; 5,6-DHET; 5,6-EET; 5,6-Ep-15S-HETE; 5-HPETE; 5-oxo-ETE; 6-oxoprostaglandin E1; 6-oxoprostaglandin F1alpha; 8(S)-HETE; 8(S)-HPETE; 8,9-EET; 8beta-prostane; L-glutamic acid; Lecithin; PC(14:0/20:4(5Z,8Z,11Z,14Z)); arachidonic acid; dioxygen; glutathione; glutathione disulfide; leukotriene A4; leukotriene B4; leukotriene C4; leukotriene D4; prostaglandin A2; prostaglandin B2; prostaglandin C2; prostaglandin D2; prostaglandin E2; prostaglandin F2alpha; prostaglandin G2; prostaglandin H2; prostaglandin I2; prostaglandin J2; thromboxane A2; thromboxane B2; water

Pathway: Antrafenine Action Pathway